Organism: Drosophila melanogaster (Fruit fly)

Sub-pathway: protoheme from protoporphyrin-IX
Step 1 of 1: Ferrochelatase, mitochondrial, gene FeCh, UniProt Q9V9S8, EC 4.98.1.1
  protoporphyrin IX + Fe(2+) => heme b + 2 H(+) [RHEA:22584] PMID:9712849
  Cofactors: [2Fe-2S] cluster
  Location: Mitochondrion inner membrane; Peripheral membrane protein; Matrix side
  Evidence for the pathway: experimental (PMID:9712849)

Pathway: protoheme biosynthesis (porphyrin-containing compound metabolism) in Drosophila melanogaster (Fruit fly).
